Glycogen
organism not stated, Comparative Toxicogenomics Database, MeSH D006003

Interactions in context:
- INS protein results in increased chemical synthesis of Glycogen (PMID 11162573, 1554362)
- Resveratrol inhibits the reaction [INS protein results in increased abundance of Glycogen] (PMID 18555852)
- Sodium deficiency inhibits the reaction [INS protein results in increased chemical synthesis of Glycogen] (PMID 1554362)
- Troglitazone promotes the reaction [INS protein results in increased chemical synthesis of Glycogen] (PMID 11162573)

Effects on cell and tissue processes:
- Glycogen affects the reaction [[Glucagon results in increased glycogen catabolic process] which results in increased abundance of Sugar Phosphates], in Liver (PMID 8931639)
- [Glycogen affects the reaction [[Glucagon results in increased glycogen catabolic process] which results in increased abundance of Sugar Phosphates]] which affects the degradation of purine, in Liver (PMID 8931639)
